N-hexacosanoyl-4-hydroxysphinganine (cpd33764) in ModelSEED biochemistry

formula C44H89NO4, charge 0, mass 696.191; SMILES CCCCCCCCCCCCCCCCCCCCCCCCCC(=O)N[C@@H](CO)[C@H](O)[C@H](O)CCCCCCCCCCCCCC; InChIKey GKRXVCWVXYHWOD-KZRDWULCSA-N

Synonyms: N-(hexacosanoyl)-4-hydroxysphinganine; N-(hexacosanoyl)-phytosphingosine; N-[(2S,3S,4R)-1,3,4-trihydroxyoctadecan-2-yl]hexacosanamide; N-hexacosanoyl-(4R)-hydroxysphinganine; N-hexacosanoylphytosphingosine; cer2_26; ceramide B (C26); ceramide N(C26:0)P(C:18:0)

MetaCyc CPD-16357; ChEBI 52980

Formed in:
- Phytosphingosine + cerotoyl-CoA <=> CoA + H+ + N-hexacosanoyl-4-hydroxysphinganine (rxn50176)
- O2 + 2 H+ + Cer(d18:0/26:0) + 2 Fe(II)-[cytochrome b5] <=> H2O + N-hexacosanoyl-4-hydroxysphinganine + 2 Fe(III)-[cytochrome b5] (rxn50214)
Consumed in:
- O2 + 2 H+ + N-hexacosanoyl-4-hydroxysphinganine + 2 Fe(II)-[cytochrome b5] <=> H2O + N-(2-hydroxyhexacosanyl)-(4R)-hydroxysphinganine + 2 Fe(III)-[cytochrome b5] (rxn50219)
- H2O + N-hexacosanoyl-4-hydroxysphinganine <=> Phytosphingosine + hexacosanoate (rxn50243)